Drug: Vipalanebart (USAN)
KEGG drug D12459

Properties
* Formula: C6430H9912N1712O2018S48
* Exact mass: 144935.2215
* Mol weight: 145024.97
* Type: Peptide Monoclonal antibody
* Sequence: (Heavy chain) EVQLLESGGG LVQPGGSLRL SCAASGFTFS SYYMSWVRQA PGKGLEWVSA ISLSGGSTYY AASHKGRFTI SRDNSKNTLY LQMNSLRAED TAVYYCVREV GASTHNYYGM DVWGQGTMVT VSSASTKGPS VFPLAPCSRS TSESTAALGC LVKDYFPEPV TVSWNSGALT SGVHTFPAVL QSSGLYSLSS VVTVPSSSLG TKTYTCNVDH KPSNTKVDKR VESKYGPPCP PCPAPEAAGG PSVFLFPPKP KDTLMISRTP EVTCVVVDVS QEDPEVQFNW YVDGVEVHNA KTKPREEQFN STYRVVSVLT VLHQDWLNGK EYKCKVSNKG LPSSIEKTIS KAKGQPREPQ VYTLPPSQEE MTKNQVSLTC LVKGFYPSDI AVEWESNGQP ENNYKTTPPV LDSDGSFFLY SRLTVDKSRW QEGNVFSCSV MHEALHNHYT QKSLSLSLG (Light chain) DIQMTQSPSS LSASVGDRVT ITCRASQSIW RWLAWYQQKP GKAPKLLIHD ASQLFEGVPS RFSGSGSGTD FTFTISSLQP EDIATYYCQQ FDLLPLTFGG GTKVEIKRTV AAPSVFIFPP SDEQLKSGTA SVVCLLNNFY PREAKVQWKV DNALQSGNSQ ESVTEQDSKD STYSLSSTLT LSKADYEKHK VYACEVTHQG LSSPVTKSFN RGEC (Disulfide bridge: H22-H96, H137-L214, H150-H206, H229-H'229, H232-H'232, H264-H324, H370-H428, H'22-H'96, H'137-L'214, H'150-H'206, H'264-H'324, H370-H'370, L23-L88, L134-L194, L'23-L'88, L'134-L'194)

Efficacy
* Antimigraine

Targets
* ADCYAP

Pathways of the targets
* Neuroactive ligand-receptor interaction (hsa04080)

Classification
* Target-based classification of drugs > Cytokines and receptors > Neuropeptides > Neuropeptides (GPCR-binding) > ADCYAP

Cross-references
* CAS: 2642173-04-2
* PubChem: 497620872
